MNXR165865: arylsulfatase (type I)

Reaction: H(+) + sulfate + a phenol = an aryl sulfate + H2O
Mass and charge balanced.
EC numbers: 3.1.6.1 (arylsulfatase (type I))

The same reaction in each source database:
- Rhea 17261: an aryl sulfate + H2O = a phenol + sulfate + H(+)
- ModelSEED rxn48514: H2O + Aryl-sulfates = Sulfate + H+ + Phenols
